Organism: Campylobacter jejuni subsp. jejuni serotype O:2 (strain ATCC 700819 / NCTC 11168)

Member: Putative 3-oxoacyl-[acyl-carrier-protein] synthase 3, gene Cj1303, UniProt Q9PMZ6, EC 2.3.1.180
  malonyl-[ACP] + acetyl-CoA + H(+) = 3-oxobutanoyl-[ACP] + CO2 + CoA [RHEA:12080]
  Location: Cytoplasm
  Function: May catalyze the condensation reaction of fatty acid synthesis by the addition to an acyl acceptor of two carbons from malonyl-ACP.
Member: Acyl carrier protein, gene acpP (Cj0441), UniProt Q9PI64
  Location: Cytoplasm
  Function: Carrier of the growing fatty acid chain in fatty acid biosynthesis.
  Evidence for the pathway: by sequence model
Member: Beta-ketoacyl-[acyl-carrier-protein] synthase III, gene fabH (Cj0328c), UniProt Q9PIH1, EC 2.3.1.180
  malonyl-[ACP] + acetyl-CoA + H(+) = 3-oxobutanoyl-[ACP] + CO2 + CoA [RHEA:12080]
  Location: Cytoplasm
  Evidence for the pathway: by sequence model

Pathway: fatty acid biosynthesis (lipid metabolism) in Campylobacter jejuni subsp. jejuni serotype O:2 (strain ATCC 700819 / NCTC 11168).
